SOCS (Suppressor Of Cytokine Signaling)
Signalling relations curated in SPIKE. Organism: Homo sapiens.
The proteins of this family functions downstream of cytokine receptors, and takes part in a negative feedback loop to attenuate cytokine signaling

Family with members: SOCS3, SOCS2, SOCS1, CISH, SOCS5, SOCS7, SOCS6, SOCS4
Downstream: SOCS inhibits (-) JAK by physical interaction [Murray 2007, PMID 17312100]
Downstream: SOCS inhibits (-) STAT by indirect [Clevenger 2004, PMID 15509516]